beta-D-glucosyl crocetin beta-1,6-glucosyltransferase
Rhea reaction RHEA:42388

Enzyme classification: EC 2.4.1.330, beta-D-glucosyl crocetin beta-1,6-glucosyltransferase
Equation: beta-D-glucosyl crocetin + UDP-alpha-D-glucose = beta-D-gentiobiosyl crocetin + UDP + H(+)
Left side:
- beta-D-glucosyl crocetin [β-D-glucosyl crocetin(1−)]: CHEBI:62766; formula C26H33O9, charge -1; SMILES CC(/C=C/C=C(\C)C(=O)[O-])=C\C=C\C=C(C)\C=C\C=C(/C)C(=O)O[C@@H]1O[C@H](CO)[C@@H](O)[C@H](O)[C@H]1O
- UDP-alpha-D-glucose [UDP-α-D-glucose(2−)]: CHEBI:58885; formula C15H22N2O17P2, charge -2; SMILES O=c1ccn([C@@H]2O[C@H](COP(=O)([O-])OP(=O)([O-])O[C@H]3O[C@H](CO)[C@@H](O)[C@H](O)[C@H]3O)[C@@H](O)[C@H]2O)c(=O)[nH]1
Right side:
- beta-D-gentiobiosyl crocetin [β-D-gentiobiosyl crocetin(1−)]: CHEBI:62770; formula C32H43O14, charge -1; SMILES CC(/C=C/C=C(\C)C(=O)[O-])=C\C=C\C=C(C)\C=C\C=C(/C)C(=O)O[C@@H]1O[C@H](CO[C@@H]2O[C@H](CO)[C@@H](O)[C@H](O)[C@H]2O)[C@@H](O)[C@H](O)[C@H]1O
- UDP [UDP(3−)]: CHEBI:58223; formula C9H11N2O12P2, charge -3; SMILES O=c1ccn([C@@H]2O[C@H](COP(=O)([O-])OP(=O)([O-])[O-])[C@@H](O)[C@H]2O)c(=O)[nH]1
- H(+) [hydron]: CHEBI:15378; formula H, charge 1; SMILES [H+]
Reaction SMILES (left to right): CC(/C=C/C=C(\C)C(=O)[O-])=C\C=C\C=C(C)\C=C\C=C(/C)C(=O)O[C@@H]1O[C@H](CO)[C@@H](O)[C@H](O)[C@H]1O.O=C1C=CN([C@@H]2O[C@H](COP(=O)([O-])OP(=O)([O-])O[C@H]3O[C@H](CO)[C@@H](O)[C@H](O)[C@H]3O)[C@@H](O)[C@H]2O)C(=O)N1>>CC(/C=C/C=C(\C)C(=O)[O-])=C\C=C\C=C(C)\C=C\C=C(/C)C(=O)O[C@@H]1O[C@H](CO[C@@H]2O[C@H](CO)[C@@H](O)[C@H](O)[C@H]2O)[C@@H](O)[C@H](O)[C@H]1O.O=C1C=CN([C@@H]2O[C@H](COP(=O)([O-])OP(=O)([O-])[O-])[C@@H](O)[C@H]2O)C(=O)N1.[H+]
Status: approved, chemically balanced.
Cross-references: MetaCyc RXN-8472; KEGG R10988

Enzymes curated in Swiss-Prot (1 proteins, 1 organisms):
- Gardenia jasminoides (Cape jasmine) (Gardenia augusta): UGT94E5, Beta-D-glucosyl crocetin beta-1,6-glucosyltransferase (F8WKW8; experimental; PMID:22569263)

Literature: PMID:22569263
